# hsa-miR-466

Organism: Mus musculus
Source: miRTarBase
Content: experimentally tested microRNA to target interactions; genes are those of the organism named

Weak evidence from HITS-CLIP聽, PMID 24038734 (3):
- Muc15 (mucin 15)
- Map4 (microtubule-associated protein 4)
- Kif5c (kinesin family member 5C)
